Left side:
- 1-O-hexadecyl-2-acetyl-sn-glycerol [1-O-palmityl-2-acetyl-sn-glycerol]: CHEBI:75936; formula C21H42O4, charge 0; SMILES CCCCCCCCCCCCCCCCOC[C@H](CO)OC(C)=O
- ATP [ATP(4−)]: CHEBI:30616; formula C10H12N5O13P3, charge -4; SMILES Nc1ncnc2c1ncn2[C@@H]1O[C@H](COP(=O)([O-])OP(=O)([O-])OP(=O)([O-])[O-])[C@@H](O)[C@H]1O
Right side:
- 1-O-hexadecyl-2-acetyl-sn-glycero-3-phosphate [1-palmityl-2-acetyl-sn-glycero-3-phosphate(2−)]: CHEBI:78385; formula C21H41O7P, charge -2; SMILES CCCCCCCCCCCCCCCCOC[C@H](COP(=O)([O-])[O-])OC(C)=O
- ADP [ADP(3−)]: CHEBI:456216; formula C10H12N5O10P2, charge -3; SMILES Nc1ncnc2c1ncn2[C@@H]1O[C@H](COP(=O)([O-])OP(=O)([O-])[O-])[C@@H](O)[C@H]1O
- H(+) [hydron]: CHEBI:15378; formula H, charge 1; SMILES [H+]
Reaction SMILES (left to right): CCCCCCCCCCCCCCCCOC[C@H](CO)OC(C)=O.NC1=NC=NC2=C1N=CN2[C@@H]1O[C@H](COP(=O)([O-])OP(=O)([O-])OP(=O)([O-])[O-])[C@@H](O)[C@H]1O>>CCCCCCCCCCCCCCCCOC[C@H](COP(=O)([O-])[O-])OC(C)=O.NC1=NC=NC2=C1N=CN2[C@@H]1O[C@H](COP(=O)([O-])OP(=O)([O-])[O-])[C@@H](O)[C@H]1O.[H+]
Status: approved, chemically balanced.

Enzymes curated in Swiss-Prot (11 proteins, 5 organisms):
- Homo sapiens (Human): DGKA, Diacylglycerol kinase alpha (P23743; physiological direction left-to-right; by similarity); DGKQ, Diacylglycerol kinase theta (P52824; physiological direction left-to-right; experimental; PMID:22627129); DGKZ, Diacylglycerol kinase zeta (Q13574; physiological direction left-to-right; experimental; PMID:22627129)
- Rattus norvegicus (Rat): Dgkq, Diacylglycerol kinase theta (D3ZEY4; physiological direction left-to-right; by similarity); Dgkz, Diacylglycerol kinase zeta (O08560; physiological direction left-to-right; by similarity); Dgka, Diacylglycerol kinase alpha (P51556; physiological direction left-to-right; experimental; PMID:22627129)
- Bos taurus (Bovine): DGKA, Diacylglycerol kinase alpha (A0JN54; physiological direction left-to-right; by similarity)
- Mus musculus (Mouse): Dgka, Diacylglycerol kinase alpha (O88673; physiological direction left-to-right; by similarity); Dgkq, Diacylglycerol kinase theta (Q6P5E8; physiological direction left-to-right; by similarity); Dgkz, Diacylglycerol kinase zeta (Q80UP3; physiological direction left-to-right; by similarity)
- Sus scrofa (Pig): DGKA, Diacylglycerol kinase alpha (P20192; physiological direction left-to-right; by similarity)

Literature: PMID:22627129

These participants make up RHEA:41676: 1-O-hexadecyl-2-acetyl-sn-glycerol + ATP = 1-O-hexadecyl-2-acetyl-sn-glycero-3-phosphate + ADP + H(+)
